Relations of Homo sapiens MARVELD1 in Comparative Toxicogenomics Database, through Pathway Commons
Pathway Commons computed the links between genes from records about chemicals. Many just mean that two genes share a chemical or a treatment in the cited papers.

MARVELD1 changes the state of CASP3 [PMID 31205918]; PARP1 [PMID 31205918].
MARVELD1 controls expression of BAX [PMID 31205918]; BCL2 [PMID 31205918]; SCD [PMID 27447558]; TXNRD1 [PMID 31205918].
MARVELD1 has its expression controlled by NOG [PMID 27188386]; PICART1 [PMID 33656867]; TGFB1 [PMID 30165855].
MARVELD1 is affected by 17beta-estradiol [PMID 30165855]; CGP 52608 [PMID 28238834]; Copper [PMID 20971185]; N(alpha)-methyl-L-tryptophan [PMID 31054353]; S-(1,2-dichlorovinyl)-L-cysteine [PMID 35811015]; acrylamide [PMID 32763439]; aflatoxin B1 [PMID 22100608]; all-trans-retinoic acid [PMID 33167477]; aristolochic acid A [PMID 33212167]; atrazine [PMID 22378314]; belinostat [PMID 27188386]; betulin [PMID 27447558]; bisphenol A [PMID 31601247]; cisplatin [PMID 27392435]; cobalt dichloride [PMID 19320972]; disodium selenite [PMID 18175754]; dorsomorphin [PMID 27188386]; formaldehyde [PMID 27905399]; lipopolysaccharide [PMID 35811015]; sunitinib [PMID 31533062]; valproic acid [PMID 17963808, 23179753, 24383497, 25192806, 25979313, 26272509 and 3 more]; vorinostat [PMID 27188386].
MARVELD1 is in a complex with RORA.